Igfbp1: innate immunity interactions
Curated in InnateDB. Organism: Mus musculus.

- Foxa1 physically associates with Igfbp1 promoter (physical association; Igfbp1 DNA). chromatin immunoprecipitation assay, hepatoma cell line, PMID 14521963